# Treosulfan (JAN/USAN/INN)
KEGG drug D07253
Also called: Grafapex (TN); Ovastat (TN)

[Properties]
- Formula: C6H14O8S2
- Exact mass: 278.0130
- Mol weight: 278.31

[Efficacy]
- Antineoplastic, Alkylating agent

[Diseases]
- Acute myeloid leukemia
- Myelodysplastic syndrome

[Targets]
- DNA

[Class]
- Antineoplastic
- DG01677  Alkylating agent
- DG01721  Methanesulfonate derivative

[Classification]
- Anatomical Therapeutic Chemical (ATC) classification > L ANTINEOPLASTIC AND IMMUNOMODULATING AGENTS > L01 ANTINEOPLASTIC AGENTS > L01A ALKYLATING AGENTS > L01AB Alkyl sulfonates > L01AB02 Treosulfan
- USP drug classification > Antineoplastics > Alkylating Agents > Alkylating Agents, Other > Treosulfan
- Drug groups > Antineoplastic > DG01677  Alkylating agent > DG01721  Methanesulfonate derivative
- New drug approvals in the USA [br08319.html] > New molecular entities and new therapeutic biological products
- New drug approvals in Europe [br08329.html] > European public assessment reports (EPAR) authorised medicine
- New drug approvals in the USA, Europe and Japan [br08328.html] > Approval dates by FDA, EMA and PMDA

[Comment]
- Part of conditioning treatment prior to allogeneic hematopoietic stem cell transplantation (alloHSCT).
- Same as: C19557
- ATC code: L01AB02
- Product: D07253<US>

[Cross-references]
- CAS: 299-75-2
- PubChem: 51091591
- ChEBI: 82557
- LigandBox: D07253
- J-GLOBAL: J8.627D
